MNXR170080: reaction in the MetaNetX namespace

Reaction: H(+) + 2-hexadecanoyl-sn-glycero-3-phosphocholine + 1,2-diheptadecanoyl-sn-glycero-3-phospho-N-(9Z-octadecenoyl)-ethanolamine = 1-(9Z-octadecenoyl)-2-hexadecanoyl-sn-glycero-3-phosphocholine + 1,2-diheptadecanoyl-sn-glycero-3-phosphoethanolamine
Mass and charge balanced.
Compounds:
- H(+) (MNXM1; mnx:PROTON), H, charge 1, SMILES [H+]
- 2-hexadecanoyl-sn-glycero-3-phosphocholine (MNXM481111; chebi:76078), C24H50NO7P, charge 0, SMILES CCCCCCCCCCCCCCCC(=O)O[C@H](CO)COP(=O)([O-])OCC[N+](C)(C)C
- 1,2-diheptadecanoyl-sn-glycero-3-phospho-N-(9Z-octadecenoyl)-ethanolamine (MNXM745453; chebi:138222), C57H109NO9P, charge -1, SMILES CCCCCCCC/C=C\CCCCCCCC(=O)NCCOP(=O)([O-])OC[C@@H](COC(=O)CCCCCCCCCCCCCCCC)OC(=O)CCCCCCCCCCCCCCCC
- 1-(9Z-octadecenoyl)-2-hexadecanoyl-sn-glycero-3-phosphocholine (MNXM69657; chebi:74667), C42H82NO8P, charge 0, SMILES CCCCCCCC/C=C\CCCCCCCC(=O)OC[C@H](COP(=O)([O-])OCC[N+](C)(C)C)OC(=O)CCCCCCCCCCCCCCC
- 1,2-diheptadecanoyl-sn-glycero-3-phosphoethanolamine (MNXM71504; chebi:138218), C39H78NO8P, charge 0, SMILES CCCCCCCCCCCCCCCCC(=O)OC[C@H](COP(=O)([O-])OCC[NH3+])OC(=O)CCCCCCCCCCCCCCCC

The same reaction in each source database:
- Rhea 53528: 1,2-diheptadecanoyl-sn-glycero-3-phosphoethanolamine + 1-(9Z-octadecenoyl)-2-hexadecanoyl-sn-glycero-3-phosphocholine = 1,2-diheptadecanoyl-sn-glycero-3-phospho-N-(9Z-octadecenoyl)-ethanolamine + 2-hexadecanoyl-sn-glycero-3-phosphocholine + H(+)
